OptFlux repository model iCyn731: Reactions with no subsystem (part 2 of 2)
Organism: an organism that the file does not name
299 reactions and 161 genes.

reaction | equation | compartment | EC | gene rule | PMID
rxn08843: Lysophospholipase L2 (2-acylglycerophosphoethanolamine, n-C18:0) | H2O + 2-Acyl-sn-glycero-3-phosphoethanolamine (n-C18:0) <-> H+ + Glycerophosphoethanolamine + ocdca | cytosol | 3.1.1.5 | (Cyan7425_3067) and (Cyan7425_4116) | -
rxn08844: Lysophospholipase L2 (2-acylglycerophosphoethanolamine, n-C18:1) | H2O + 2-Acyl-sn-glycero-3-phosphoethanolamine octadec-11-enoyl <-> H+ + Glycerophosphoethanolamine + octadecenoate | cytosol | 3.1.1.5 | (Cyan7425_3067) and (Cyan7425_4116) | -
rxn08816: Lysophospholipase L1 (2-acylglycerophosphoglycerol, n-C18:1) (periplasm) | H2O + 1-Acyl-sn-glycero-3-phosphoglycerol octadec-11-enoyl <-> H+ + octadecenoate + Glycerophosphoglycerol | cytosol | 3.1.1.5 | (Cyan7425_3067) and (Cyan7425_4116) | -
rxn08811: Lysophospholipase L1 (2-acylglycerophosphoglycerol, n-C14:0) (periplasm) | H2O + 1-Acyl-sn-glycero-3-phosphoglycerol tetradecanoyl <-> H+ + Myristic acid + Glycerophosphoglycerol | cytosol | 3.1.1.5 | (Cyan7425_3067) and (Cyan7425_4116) | -
rxn08812: Lysophospholipase L1 (2-acylglycerophosphoglycerol, n-C14:1) (periplasm) | H2O + 1-Acyl-sn-glycero-3-phosphoglycerol tetradec-7-enoyl <-> H+ + tetradecenoate + Glycerophosphoglycerol | cytosol | 3.1.1.5 | (Cyan7425_3067) and (Cyan7425_4116) | -
rxn08814: Lysophospholipase L1 (2-acylglycerophosphoglycerol, n-C16:1) (periplasm) | H2O + 1-Acyl-sn-glycero-3-phosphoglycerol hexadec-9-enoyl <-> H+ + hexadecenoate + Glycerophosphoglycerol | cytosol | 3.1.1.5 | (Cyan7425_3067) and (Cyan7425_4116) | -
rxn08815: Lysophospholipase L1 (2-acylglycerophosphoglycerol, n-C18:0) (periplasm) | H2O + 1-Acyl-sn-glycero-3-phosphoglycerol octadecanoyl <-> H+ + ocdca + Glycerophosphoglycerol | cytosol | 3.1.1.5 | (Cyan7425_3067) and (Cyan7425_4116) | -
rxn08850: Lysophospholipase L2 (2-acylglycerophosphoglycerol, n-C18:0) | H2O + 2-Acyl-sn-glycero-3-phosphoglycerol octadecanoyl <-> H+ + ocdca + Glycerophosphoglycerol | cytosol | 3.1.1.5 | (Cyan7425_3067) and (Cyan7425_4116) | -
rxn08845: Lysophospholipase L2 (2-acylglycerophosphoglycerol, n-C12:0) | H2O + 2-Acyl-sn-glycero-3-phosphoglycerol dodecanoyl <-> H+ + ddca + Glycerophosphoglycerol | cytosol | 3.1.1.5 | (Cyan7425_3067) and (Cyan7425_4116) | -
rxn08846: Lysophospholipase L2 (2-acylglycerophosphoglycerol, n-C14:0) | H2O + 2-Acyl-sn-glycero-3-phosphoglycerol tetradecanoyl <-> H+ + Myristic acid + Glycerophosphoglycerol | cytosol | 3.1.1.5 | (Cyan7425_3067) and (Cyan7425_4116) | -
rxn08849: Lysophospholipase L2 (2-acylglycerophosphoglycerol, n-C16:1) | H2O + 2-Acyl-sn-glycero-3-phosphoglycerol hexadec-9-enoyl <-> H+ + hexadecenoate + Glycerophosphoglycerol | cytosol | 3.1.1.5 | (Cyan7425_3067) and (Cyan7425_4116) | -
rxn08851: Lysophospholipase L2 (2-acylglycerophosphoglycerol, n-C18:1) | H2O + 2-Acyl-sn-glycero-3-phosphoglycerol octadec-11-enoyl <-> H+ + octadecenoate + Glycerophosphoglycerol | cytosol | 3.1.1.5 | (Cyan7425_3067) and (Cyan7425_4116) | -
rxn09448: fatty-acid--CoA ligase (octadecenoate) | H+ + ATP + CoA + octadecenoate -> PPi + AMP + Octadecenoyl-CoA | cytosol | 6.2.1.3 | Cyan7425_1330 or Cyan7425_2876 or Cyan7425_4979 or Cyan7425_0001 or Cyan7425_3066 | -
rxn09457: Oleoyl-CoA desaturase (n-C18:1CoA -> n-C18:2CoA) | O2 + H+ + NADPH + Octadecenoyl-CoA -> 2 H2O + NADP + Octadecynoyl-CoA | cytosol | 1.14.19.1 | Cyan7425_2875 or Cyan7425_2875 or Cyan7425_4595 or Cyan7425_4595 | -
rxn09450: fatty-acid--CoA ligase (hexadecenoate), peroxisomal | H+ + ATP + CoA + hexadecenoate -> PPi + AMP + Hexadecenoyl-CoA | cytosol | 6.2.1.3 | Cyan7425_1330 or Cyan7425_2876 or Cyan7425_4979 or Cyan7425_0001 or Cyan7425_3066 | -
rxn09451: fatty-acid--CoA ligase (tetradecenoate), peroxisomal | H+ + ATP + CoA + tetradecenoate <-> PPi + AMP + Tetradecenoyl-CoA | cytosol | 6.2.1.3 | Cyan7425_1330 or Cyan7425_2876 or Cyan7425_4979 or Cyan7425_0001 or Cyan7425_3066 | -
DESAT181_ACP: Octadecanoyl-ACP desaturase (n-C18:0ACP -> n-C18:1ACP) | O2 + H+ + NADPH + Stearoyl-[acyl-carrier protein] -> 2 H2O + NADP + Octadecenoyl-ACP | cytosol | 1.14.19.2 | Cyan7425_4777 or Cyan7425_4812 or Cyan7425_2880 | -
DESAT182_ACP: Octadecenoyl-ACP desaturase (n-C18:1ACP -> n-C18:2ACP) | O2 + H+ + NADPH + Octadecenoyl-ACP -> 2 H2O + NADP + Octadecynoyl-ACP | cytosol | - | Cyan7425_4259 | -
DESAT183_ACP: Octadecynoyl-ACP desaturase (n-C18:2ACP -> n-C18:3ACP) | O2 + H+ + NADPH + Octadecynoyl-ACP -> 2 H2O + NADP + alpha-Linolenoyl-ACP | cytosol | - | Cyan7425_3182 | -
rxn00547: ATP:D-fructose 6-phosphotransferase | ATP + D-Fructose -> ADP + D-fructose-6-phosphate | cytosol | 2.7.1.4 | Cyan7425_1030 | -
rxn00559: D-Mannose-6-phosphate ketol-isomerase | D-mannose-6-phosphate <-> D-fructose-6-phosphate | cytosol | 5.3.1.8 | Cyan7425_3828 | -
rxn00558: D-Glucose-6-phosphate ketol-isomerase | D-glucose-6-phosphate <-> D-fructose-6-phosphate | cytosol | 5.3.1.9 | Cyan7425_0747 | -
rxn06520: Glu-tRNA(Gln):L-glutamine amido-ligase(ADP-forming) | ATP + L-Glutamine + Glu-tRNA(Gln) -> L-Glutamate + H+ + ADP + Phosphate + Gln-tRNA(Gln) | cytosol | 6.3.5.7 | Cyan7425_1438 and Cyan7425_0551 and Cyan7425_2535 | -
rxn00743: Glycerone phosphate phosphohydrolase (alkaline optimum) | H2O + Glycerone-phosphate -> H+ + Phosphate + Glycerone | cytosol | 3.1.3.1 | Cyan7425_1644 and Cyan7425_1386 | -
rxn01103: 3-Phospho-D-glyceroyl phosphate phosphohydrolase | H2O + 1,3-Bisphospho-D-glycerate -> 2 H+ + Phosphate + 3-Phosphoglycerate | cytosol | 3.6.1.7 | Cyan7425_4329 | -
ATPm: ATP maintenance | H2O + ATP -> H+ + ADP + Phosphate | cytosol | 3.6.1.15 | Cyan7425_4468 | -
rxn00735b: erythro ethyl malate dehydrogenase | NAD + 2-Ethyl-3-hydroxysuccinate <-> NADH + CO2 + 2-Oxovalerate | cytosol | 1.1.1.85 | Cyan7425_2577 | -
rxn02527b: Propanol dehydrogenase | NADH + H+ + Propanal <-> NAD + Optal | cytosol | 1.1.1.2 | Cyan7425_3850 or Cyan7425_4034 | -
rxn02527p | NADH + H+ + Propanal <-> NAD + Optal | cytosol | 1.1.1.- | Cyan7425_3850 | -
rxn02528p | H+ + NADPH + Propanal <-> NADP + Optal | cytosol | 1.1.1.- | Cyan7425_3850 | -
rxn02875: N-Acetylmuramoyl-Ala amidohydrolase | H2O + N-Acetylmuramoyl-Ala -> L-Alanine + N-Acetyl-D-muramoate | cytosol | 3.5.1.28 | Cyan7425_4727 or Cyan7425_0724 or Cyan7425_1825 | -
rxn10089: biotin synthase (ala-L producing) | Dethiobiotin + L-Cysteine <-> L-Alanine + 2 H+ + BIOT | cytosol | - | Cyan7425_1531 and (Cyan7425_3416 or Cyan7425_2362 or Cyan7425_3442 or Cyan7425_5030) | -
rxn00796: Dethiobiotin:sulfur sulfurtransferase | Dethiobiotin + 2 S <-> BIOT + H2S | cytosol | 2.8.1.6 | Cyan7425_1531 | -
rxn08171: arsenate reductase | 2 H+ + 2 GSH + Arsenate -> H2O + Oxidized glutathione + Arsenite | cytosol | 1.20.4.1 | Cyan7425_0666 | -
rxn13714: 4a-hydroxytetrahydrobiopterin dehydratase | O2 + NH3 + (6R)-6-(L-erythro-1,2-Dihydroxypropyl)-5,6,7,8-tetrahydro-4a-hydroypterin -> 2 H2O + Dihydrobiopterin | cytosol | 4.2.1.96 | Cyan7425_2038 | -
rxn00104: polyphosphate kinase | ATP + PPi -> ADP + Triphosphate | cytosol | 2.7.4.1 | Cyan7425_1977 | -
rxn00106: Triphosphate phosphohydrolase | H2O + Triphosphate -> PPi + Phosphate | cytosol | 3.6.1.1 | Cyan7425_1645 | -
rxn12059: Plastoquinol:oxidized-plastocyanin oxidoreductase | 2 Oxidized plastocyanin + Plastoquinol-9 <-> Plastoquinone A + 2 Reduced plastocyanin | cytosol | 1.10.9.1 | Cyan7425_1419 | -
rxn02898: O-Succinylbenzoyl-CoA 1,4-dihydroxy-2-naphthoate-lyase | Succinylbenzoyl-CoA -> CoA + 1-4-Dihydroxy-2-naphthoate | cytosol | 4.1.3.36 | Cyan7425_4674 | -
SDPSYN: all-trans-nonaprenyl-diphosphate synthase [geranyl-diphosphate specific] | Geranyldiphosphate + 7 Isopentenyldiphosphate -> 7 PPi + Solanesyl diphosphate | cytosol | 2.5.1.84 | Cyan7425_4840 | -
HMST: homogentisate solanyltransferase | H+ + Homogentisate + Solanesyl diphosphate <-> PPi + CO2 + 2-methyl-6-solanyl-1,4-benzoquinone | cytosol | - | Cyan7425_0726 | -
rxn04051: precorrin-6Y C5,15-methyltransferase (decarboxylating) | 2 S-Adenosyl-L-methionine + Cobalt-precorrin 6B <-> H+ + CO2 + 2 S-Adenosyl-homocysteine + Cobalt-precorrin 8 | cytosol | 2.1.1.132 | Cyan7425_1286 | -
rxn04049: precorrin-5 C1-methyltransferase | H2O + S-Adenosyl-L-methionine + Cobalt-precorrin 5 <-> 2 H+ + S-Adenosyl-homocysteine + Acetaldehyde + Cobalt-precorrin 6 | cytosol | 2.1.1.- | Cyan7425_3376 or Cyan7425_1836 or Cyan7425_0295 or Cyan7425_4009 or Cyan7425_2785 | -
rxn02595: S-Adenosyl-L-methionine:O-demethylpuromycin O-methyltransferase | S-Adenosyl-L-methionine + O-Demethylpuromycin <-> H+ + S-Adenosyl-homocysteine + Puromycin | cytosol | 2.1.1.38 | Cyan7425_0692 | -
rxn06614: S-Adenosyl-L-methionine:protein-L-isoaspartate O-methyltransferase | S-Adenosyl-L-methionine + Protein L-isoaspartate <-> S-Adenosyl-homocysteine + Protein L-isoaspartate methyl ester | cytosol | 2.1.1.77 | Cyan7425_2655 | -
rxn11550: S-Adenosyl-L-methionine:tRNA (guanine-N7-)-methyltransferase | S-Adenosyl-L-methionine + tRNA guanine <-> S-Adenosyl-homocysteine + tRNA containing N7-methylguanine | cytosol | 2.1.1.33 | Cyan7425_3673 | -
rxn09011: dITP phosphohydrolase | H2O + dITP -> H+ + Phosphate + dIDP | cytosol | 3.6.1.15 | Cyan7425_4468 | -
rxn09516: dGTP phosphohydrolase | H2O + dGTP -> H+ + Phosphate + dGDP | cytosol | 3.6.1.15 | Cyan7425_4468 | -
rxn09562: guanylate kinase (GMP:dATP) | GMP + dATP -> GDP + dADP | cytosol | 2.7.4.8 | Cyan7425_4124 | -
rxn13643: glycogen synthase (ADPGlc) | 5 ADPglucose -> 5 H+ + 5 ADP + Amylose | cytosol | 2.4.1.21 | Cyan7425_5037 or Cyan7425_1960 | -
rxn09399: 1,4-alpha-glucan branching enzyme | Amylose -> Glycogen | cytosol | 2.4.1.18 | Cyan7425_0536 or Cyan7425_4120 | -
rxn00137: Adenosine 3',5'-bisphosphate 3'(2')-phosphohydrolase | H2O + Adenosine 3-5-bisphosphate -> H+ + AMP + Phosphate | cytosol | 3.1.3.7 | Cyan7425_1058 | -
CIMAHL: (R)-2-Methylmalate hydro-lyase | Citramalate <-> H2O + Citraconate | cytosol | 4.2.1.35 | Cyan7425_1136 and Cyan7425_1327 | -
rxn02187: 2-Acetolactate methylmutase | ALCTT <-> 2-Oxo-3-hydroxyisovalerate | cytosol | 1.1.1.86 | Cyan7425_1343 | -
MonoCphS: Cyanophycin monomer synthesis | L-Aspartate + ATP + L-Arginine -> ADP + Phosphate + L-arginine-L-aspartate monomer of cyanophycin | cytosol | - | Cyan7425_4852 | -
CphSAsp: Cyanophycin synthase (L-aspartate adding) | L-Aspartate + ATP + L-arginine-L-aspartate monomer of cyanophycin -> ADP + Phosphate + Cyanophycin monomer with aspartate | cytosol | - | Cyan7425_4852 | -
CphSArg: Cyanophycin synthase (L-arginine adding) | ATP + L-Arginine + Cyanophycin monomer with aspartate -> H+ + ADP + Phosphate + Cyanophycin dimer | cytosol | - | Cyan7425_4852 | -
CGPase: Cyanophycinase | H2O + Cyanophycin dimer -> 2 L-arginine-L-aspartate monomer of cyanophycin | cytosol | - | Cyan7425_4853 | -
rxn11944: Methyltransferase | S-Adenosyl-L-methionine + Tetrahydropteroyltri-L-glutamate -> H+ + S-Adenosyl-homocysteine + 5-Methyltetrahydropteroyltri-L-glutamate | cytosol | 2.1.1.- | Cyan7425_3376 or Cyan7425_1836 or Cyan7425_0295 or Cyan7425_4009 or Cyan7425_2785 | -
rxn11544: Hydrogenobyrinate a,c diamide synthase | H2O + 2 ATP + 2 L-Glutamine + Hydrogenobyrinate -> 2 L-Glutamate + H+ + PPi + 2 ADP + Hydrogenobyrinate diamide | cytosol | - | Cyan7425_2994 | -
rxn12825: Heme A synthase | H2O + hemeO -> 4 H+ + hemeA | cytosol | - | Cyan7425_1210 | -
rxn09013: Nucleoside triphosphate pyrophosphorylase (datp) | H2O + dATP -> H+ + PPi + dAMP | cytosol | 3.6.1.- | Cyan7425_2032 | -
rxn09014: Nucleoside triphosphate pyrophosphorylase (dttp) | H2O + TTP -> H+ + PPi + dTMP | cytosol | 3.6.1.- | Cyan7425_2032 | -
rxn10053: phosphoribosylaminoimidazole carboxylase (ATP-dependent) | H2O + ATP + CO2 + AIR -> 2 H+ + ADP + Phosphate + 5'-Phosphoribosyl-4-carboxy-5-aminoimidazole | cytosol | - | Cyan7425_4292 and Cyan7425_5169 | -
rxn09997: 4-amino-5-hydroxymethyl-2-methylpyrimidine synthetase | H2O + AIR -> 0.5 O2 + 2 H+ + Phosphate + Glycolaldehyde + Toxopyrimidine | cytosol | - | Cyan7425_3220 | -
rxn01816: O-Succinyl-L-homoserine succinate-lyase (adding cysteine) | Succinate + Cytidine -> L-Cysteine + O-Succinyl-L-homoserine | cytosol | 2.5.1.48 | Cyan7425_2860 | -
rxn09310: thiazole phosphate synthesis | ATP + L-Cysteine + 1-deoxy-D-xylulose5-phosphate + L-Tyrosine -> H2O + L-Alanine + H+ + PPi + AMP + CO2 + 4-Methyl-5--2-phosphoethyl-thiazole + 4-Hydroxy-benzylalcohol | cytosol | - | Cyan7425_1639 | -
rxn03288: Propanoyl-CoA:acetyl-CoA C-acyltransferase | Propionyl-CoA + Chenodeoxyglycocholoyl-CoA <-> CoA + 3alpha,7alpha-Dihydroxy-5beta-24-oxocholestanoyl-CoA | cytosol | 2.3.1.16 | Cyan7425_3064 or Cyan7425_4054 | -
rxn06347: (3R)-3-Hydroxyacyl-CoA hydro-lyase | (R)-3-Hydroxyacyl-CoA <-> H2O + cis-2,3-Dehydroacyl-CoA | cytosol | 4.2.1.17 | Cyan7425_3065 | -
rxn08413: 3-hydroxyacyl-CoA dehydratase (3-hydroxyoctadecanoyl-CoA) | (S)-3-Hydroxyoctadecanoyl-CoA <-> H2O + (2E)-Octadecenoyl-CoA | cytosol | 4.2.1.17 | Cyan7425_3065 | -
rxn08053: acyl-CoA dehydrogenase (octadecanoyl-CoA) | FADH2 + (2E)-Octadecenoyl-CoA -> FAD + strcoa | cytosol | 1.3.99.3 | Cyan7425_1173 | -
rxn09458: stearoyl-CoA desaturase (n-C18:0CoA -> n-C18:1CoA) | O2 + H+ + NADPH + strcoa -> 2 H2O + NADP + Octadecenoyl-CoA | cytosol | 1.14.19.1 | Cyan7425_2875 or Cyan7425_2875 or Cyan7425_4595 or Cyan7425_4595 | -
rxn09473: 3-hydroxyacyl-CoA dehydratase (3-hydroxyhexacosyl-CoA), peroxisomal | H2O + trans-Hexacos-2-enoyl-CoA <-> (S)-3-Hydroxyhexacosyl-CoA | cytosol | 4.2.1.17 | Cyan7425_3065 | -
rxn09461: 3-hydroxyacyl-CoA dehydrogenase (3-oxohexacosyl-CoA), peroxisomal | NAD + (S)-3-Hydroxyhexacosyl-CoA <-> NADH + H+ + 3-Oxohexacosyl-CoA | cytosol | 1.1.1.35 | Cyan7425_3065 | -
rxn09480: acetyl-CoA acyltransferase (tetracosanoyl-CoA), peroxisomal | CoA + 3-Oxohexacosyl-CoA <-> Acetyl-CoA + Lignoceroyl-CoA | cytosol | 2.3.1.16 | Cyan7425_3064 or Cyan7425_4054 | -
rxn08767: 3-ketoacyl-CoA thiolase | CoA + 3-Oxostearoyl-CoA <-> Acetyl-CoA + Palmitoyl-CoA | cytosol | 2.3.1.16 | Cyan7425_3064 or Cyan7425_4054 | -
rxn09459: Palmitoyl-CoA desaturase (n-C16:0CoA -> n-C16:1CoA) | O2 + H+ + NADPH + Palmitoyl-CoA -> 2 H2O + NADP + Hexadecenoyl-CoA | cytosol | 1.14.19.1 | Cyan7425_2875 or Cyan7425_2875 or Cyan7425_4595 or Cyan7425_4595 | -
rxn01480: 3-Hydroxy-2-methylpropanoate:NAD+ oxidoreductase | NAD + 3-Hydroxyisobutyrate <-> NADH + H+ + 3-Oxo-2-methylpropanoate | cytosol | 1.1.1.35 | Cyan7425_3065 | -
rxn08700: 3-hydroxyacyl-CoA dehydrogenase (3-oxooctadecanoyl-CoA) | NAD + (S)-3-Hydroxyoctadecanoyl-CoA <-> NADH + H+ + 3-Oxostearoyl-CoA | cytosol | 1.1.1.35 | Cyan7425_3065 | -
rxn03102: 1-(1-Alkenyl)-sn-glycero-3-phosphocholine acylhydrolase | H2O + 1-Alkenylglycerophosphocholine -> H+ + Glycerophosphocholine + Alkenate | cytosol | 3.1.1.5 | (Cyan7425_3067) and (Cyan7425_4116) | -
rxn08798: Lysophospholipase L1 (2-acylglycerophosphotidate, n-C14:1) (periplasm) | H2O + 1-tetradec-7-enoyl-sn-glycerol 3-phosphate -> H+ + Glycerol-3-phosphate + tetradecenoate | cytosol | 3.1.1.5 | (Cyan7425_3067) and (Cyan7425_4116) | -
rxn08819: Lysophospholipase L2 (2-acylglycerophosphotidate, n-C14:1) | H2O + 2-tetradec-7-enoyl-sn-glycerol 3-phosphate -> H+ + Glycerol-3-phosphate + tetradecenoate | cytosol | 3.1.1.5 | (Cyan7425_3067) and (Cyan7425_4116) | -
rxn08840: Lysophospholipase L2 (2-acylglycerophosphoethanolamine, n-C14:1) | H2O + 2-Acyl-sn-glycero-3-phosphoethanolamine tetradec-7-enoyl -> H+ + Glycerophosphoethanolamine + tetradecenoate | cytosol | 3.1.1.5 | (Cyan7425_3067) and (Cyan7425_4116) | -
rxn08847: Lysophospholipase L2 (2-acylglycerophosphoglycerol, n-C14:1) | H2O + 2-Acyl-sn-glycero-3-phosphoglycerol tetradec-7-enoyl -> H+ + tetradecenoate + Glycerophosphoglycerol | cytosol | 3.1.1.5 | (Cyan7425_3067) and (Cyan7425_4116) | -
rxn00984: Glycerol-ester acylhydrolase | H2O + 2-Glyceride <-> H+ + Glycerol + Carboxylic acid | cytosol | 3.1.1.23 | Cyan7425_3067 | -
rxn03282 | NAD + 5beta-Cholestane-3alpha,7alpha,26-triol <-> NADH + H+ + 3alpha,7alpha-Dihydroxy-5beta-cholestan-26-al | cytosol | 1.1.1.1 | Cyan7425_4050 | -
rxn05872: Secondary_alcohol:NAD+ oxidoreductase | NAD + Secondary alcohol <-> NADH + H+ + Ketone | cytosol | 1.1.1.1 | Cyan7425_4050 | -
rxn14386: Secondary_alcohol:NAD+ oxidoreductase | NAD + R-CHOH-R' <-> NADH + H+ + R-CO-R' | cytosol | 1.1.1.1 | Cyan7425_4050 | -
rxn06298: tRNA-uridine uracilmutase | tRNA uridine -> tRNA pseudouridine | cytosol | 5.4.99.12 | Cyan7425_1318 | -
rxn07444: cis-stilbene-oxide hydrolase | H2O + cis-Stilbene oxide <-> (+)-(1R,2R)-1,2-Diphenylethane-1,2-diol | cytosol | 3.3.2.9 | Cyan7425_0214 | -
rxn02132: 7,8-Dihydrobiopterin:NADP+ oxidoreductase | NADP + 7,8-Dihydrobiopterin <-> H+ + NADPH + Sepiapterin | cytosol | 1.1.1.153 | Cyan7425_0401 | -
rxn04943: L-iditol:NAD+ 2-oxidoreductase | NAD + L-Iditol <-> NADH + H+ + L-Sorbose | cytosol | 1.1.1.14 | Cyan7425_0626 or Cyan7425_1170 or Cyan7425_3872 | -
rxn09395: L-sorbitol dehydrogenase (L-sorbose-producing) | NAD + D-Gulitol <-> NADH + H+ + L-Sorbose | cytosol | 1.1.1.14 | Cyan7425_0626 or Cyan7425_1170 or Cyan7425_3872 | -
rxn08890: murein D,D-carboxypeptidase (murein5px4p) (periplasm) | H2O + two disacharide linked murein units, pentapeptide crosslinked tetrapeptide (A2pm->D-ala) (middle of chain) <-> D-Alanine + two disacharide linked murein units, tetrapeptide corsslinked tetrapeptide (A2pm->D-ala) (middle of chain) | cytosol | 3.4.16.4 | Cyan7425_0629 or Cyan7425_0687 or Cyan7425_3331 or Cyan7425_3438 or Cyan7425_3689 or Cyan7425_4833 | -
rxn08891: murein D,D-carboxypeptidase (murein5px4px4p) (periplasm) | H2O + three disacharide linked murein units (pentapeptide crosslinked tetrapeptide (A2pm->D-ala) tetrapeptide corsslinked tetrapeptide (A2pm->D-ala)) (middle of chain) <-> D-Alanine + three disacharide linked murein units (tetrapeptide crosslinked tetrapeptide (A2pm->D-ala) & tetrapeptide corsslinked tetrapeptide (A2pm->D-ala)) (middle of chain) | cytosol | 3.4.16.4 | Cyan7425_0629 or Cyan7425_0687 or Cyan7425_3331 or Cyan7425_3438 or Cyan7425_3689 or Cyan7425_4833 | -
rxn08894: murein D,D-carboxypeptidase (murein5p3p) (periplasm) | D-Alanine + two linked disacharide tetrapeptide and tripeptide murein units (uncrosslinked, middle of chain) -> H2O + two linked disacharide pentapeptide and tripeptide murein units (uncrosslinked, middle of chain) | cytosol | 3.4.16.4 | Cyan7425_0629 or Cyan7425_0687 or Cyan7425_3331 or Cyan7425_3438 or Cyan7425_3689 or Cyan7425_4833 | -
rxn08928: murein L,D-carboxypeptidase (murein5p5p) (periplasm) | Ala-Ala + two linked disacharide pentapeptide and tripeptide murein units (uncrosslinked, middle of chain) -> H2O + two linked disacharide pentapeptide murein units (uncrosslinked, middle of chain) | cytosol | 3.4.17.13 | Cyan7425_1985 or Cyan7425_2396 | -
rxn08892: murein D,D-carboxypeptidase (murein5p5p) (periplasm) | H2O + two linked disacharide pentapeptide murein units (uncrosslinked, middle of chain) -> D-Alanine + two linked disacharide pentapeptide and tetrapeptide murein units (uncrosslinked, middle of chain) | cytosol | 3.4.16.4 | Cyan7425_0629 or Cyan7425_0687 or Cyan7425_3331 or Cyan7425_3438 or Cyan7425_3689 or Cyan7425_4833 | -
rxn08929: murein L,D-carboxypeptidase (murein4p3p) (periplasm) | H2O + two linked disacharide tetrapeptide and tripeptide murein units (uncrosslinked, middle of chain) <-> D-Alanine + two linked disacharide tripeptide murein units (uncrosslinked, middle of chain) | cytosol | 3.4.17.13 | Cyan7425_1985 or Cyan7425_2396 | -
rxn04092: D-alanine:oxygen oxidoreductase (deaminating) | H2O + O2 + D-Alanine -> NH3 + H2O2 + Pyruvate | cytosol | 1.4.3.19 | Cyan7425_5036 | -
rxn05938: pyruvate synthase | Pyruvate + CoA + 2 Oxidized ferredoxin -> H+ + Acetyl-CoA + CO2 + 2 Reduced ferredoxin | cytosol | 1.2.7.1 | Cyan7425_4369 | -
rxn05937: ferredoxin-NADP reductase | H+ + NADP + 2 Reduced ferredoxin <-> NADPH + 2 Oxidized ferredoxin | cytosol | 1.18.1.2 | (Cyan7425_3903 and Cyan7425_5047) or (Cyan7425_4458 and Cyan7425_5047) or (Cyan7425_0882 and Cyan7425_5047) or (Cyan7425_3169 and Cyan7425_5047) | -
UPHYDR: Uptake Hydrogenase | 2 Oxidized ferredoxin + H2 -> 2 H+ + 2 Reduced ferredoxin | cytosol | 1.12.7.2 | (Cyan7425_4048) and (Cyan7425_4049) | -
rxn05902: ferredoxin-sulfite reductase | 7 H+ + Sulfite + 6 Reduced ferredoxin -> 3 H2O + H2S + 6 Oxidized ferredoxin | cytosol | 1.8.7.1 | Cyan7425_3868 | -
rxn13682: Oxygen Independent coproporphyrinogen-III oxidase | 2 NADPH + 2 S-Adenosyl-L-methionine + 4 Oxidized ferredoxin + CoproporphyrinogenIII -> 2 H+ + 2 NADP + 2 CO2 + 2 L-Methionine + 4 Reduced ferredoxin + ProtoporphyrinogenIX + 2 5'-Deoxyadenosine | cytosol | - | Cyan7425_4779 or Cyan7425_1516 | -
rxn07437: L-methionine:thioredoxin-disulfide S-oxidoreductase | H2O + L-Methionine + trdox <-> trdrd + L-Methionine (S)-S-oxide | cytosol | 1.8.4.11 | Cyan7425_2540 or Cyan7425_4166 | -
rxn05733: cysteine synthase (Thiosulfate) | O-Acetyl-L-serine + trdrd + H2S2O3 -> Acetate + Sulfite + L-Cysteine + trdox | cytosol | 2.5.1.49 | Cyan7425_2860 | -
rxn03382: O-Acetylhomoserine succinate-lyase (adding cysteine) | Selenocysteine + O-Acetylhomoserine <-> H+ + Acetate + Selenocystathionine | cytosol | 2.5.1.48 | Cyan7425_2860 | -
rxn03374: Selenocystathionine Lysteine-lyase (deaminating) | H2O + Selenocystathionine <-> NH3 + 2-Oxobutyrate + Selenocysteine | cytosol | 4.4.1.1 | Cyan7425_1266 | -
rxn03194: (S)-2-Aceto-2-hydroxybutanoate pyruvate-lyase (carboxylating) | 2-Oxobutyrate + 2-Hydroxyethyl-ThPP -> TPP + 2-Aceto-2-hydroxybutanoate | cytosol | 2.2.1.6 | Cyan7425_0544 | -
rxn09179: protoporphyrinogen oxidase (aerobic) | 1.5 O2 + ProtoporphyrinogenIX -> 3 H2O + Protoporphyrin | cytosol | 1.3.3.4 | Cyan7425_3491 | -
Mehler_Fd: Mehler reaction, ferredoxin dependent | O2 + 4 H+ + 4 Reduced ferredoxin -> 2 H2O + 4 Oxidized ferredoxin | cytosol | - | Cyan7425_1859 and Cyan7425_1857 | -
rxn08893: murein D,D-carboxypeptidase (murein5p4p) (periplasm) | H2O + two linked disacharide pentapeptide and tetrapeptide murein units (uncrosslinked, middle of chain) -> D-Alanine + two linked disacharide tetrapeptide murein units (uncrosslinked, middle of chain) | cytosol | 3.4.16.4 | Cyan7425_0629 or Cyan7425_0687 or Cyan7425_3331 or Cyan7425_3438 or Cyan7425_3689 or Cyan7425_4833 | -
rxn08927: murein L,D-carboxypeptidase (murein4p4p) (periplasm) | H2O + two linked disacharide tetrapeptide murein units (uncrosslinked, middle of chain) -> D-Alanine + two linked disacharide tetrapeptide and tripeptide murein units (uncrosslinked, middle of chain) | cytosol | 3.4.17.13 | Cyan7425_1985 or Cyan7425_2396 | -
rxn11599 | H2O + Penicillin G -> H+ + Benzylpenicilloic acid | cytosol | 3.5.2.6 | Cyan7425_0693 or Cyan7425_1147 or Cyan7425_4774 | -
rxn01684: Purine nucleoside:orthophosphate ribosyltransferase | H+ + Phosphate + Nebularine <-> Ribose 1-phosphate + Purine | cytosol | 2.4.2.1 | Cyan7425_0777 | -
rxn02922: Trihexosylceramide N-acetylhexosaminohydrolase | H2O + Globoside -> N-Acetyl-D-chondrosamine + Trihexosylceramide | cytosol | 3.2.1.52 | Cyan7425_0839 | -
rxn08129: Amylomaltase (maltohexaose) | Maltose + Maltohexaose <-> D-Glucose + Maltoheptaose | cytosol | 2.4.1.25 | Cyan7425_1055 | -
rxn09978: beta-glucosidase (methyl-alpha-D-glucoside) | H2O + alpha-Methyl-D-glucoside <-> D-Glucose + Methanol | cytosol | 3.2.1.21 | Cyan7425_3061 | -
rxn09979: beta-glucosidase | H2O + beta-Methylglucoside <-> D-Glucose + Methanol | cytosol | 3.2.1.21 | Cyan7425_3061 | -
rxn10194: Teichoic acid (unsubstituted) export | Prenol-45n teichoic acid + Peptidoglycan polymer (n-1 subunits) <-> Undecaprenylphosphate + glycerol teichoic acid (n=45), linked, unsubstituted | cytosol | 3.6.3.40 | Cyan7425_1102 or Cyan7425_1725 | -
rxn10195: Teichoic acid (glucose substituted) export | Peptidoglycan polymer (n-1 subunits) + Prenol-45n teichoic acid-glucose substituted <-> Undecaprenylphosphate + glycerol teichoic acid (n=45), linked, glucose substituted | cytosol | 3.6.3.40 | Cyan7425_1102 or Cyan7425_1725 | -
rxn10196: Teichoic acid (D-alanine substituted) export | Peptidoglycan polymer (n-1 subunits) + Prenol-45n teichoic acid-alanine substituted <-> Undecaprenylphosphate + glycerol teichoic acid (n=45), linked, D-ala substituted | cytosol | 3.6.3.40 | Cyan7425_1102 or Cyan7425_1725 | -
rxn05732: acyl-CoA dehydrogenase (hexadecanoyl-CoA) | NADH + H+ + (2E)-Hexadecenoyl-CoA -> NAD + Palmitoyl-CoA | cytosol | 1.3.99.3 | Cyan7425_1173 | -
rxn02270: (S)-2-methylbutanoyl-CoA:acceptor 2,3-oxidoreductase | FADH2 + Tiglyl-CoA -> FAD + 2-Methylbutyryl-CoA | cytosol | 1.3.99.3 | Cyan7425_1173 | -
rxn10011: acyl-CoA dehydrogenase (octanoyl-CoA) | NADH + H+ + (2E)-Octenoyl-CoA -> NAD + Octanoyl-CoA | cytosol | 1.3.99.3 | Cyan7425_1173 | -
rxn10012: acyl-CoA dehydrogenase (decanoyl-CoA) | NADH + H+ + (2E)-Decenoyl-CoA -> NAD + Decanoyl-CoA | cytosol | 1.3.99.3 | Cyan7425_1173 | -
rxn10013: acyl-CoA dehydrogenase (dodecanoyl-CoA) | NADH + H+ + (2E)-Dodecenoyl-CoA -> NAD + Lauroyl-CoA | cytosol | 1.3.99.3 | Cyan7425_1173 | -
rxn10014: acyl-CoA dehydrogenase (tetradecanoyl-CoA) | NADH + H+ + (2E)-Tetradecenoyl-CoA -> NAD + Myristoyl-CoA | cytosol | 1.3.99.3 | Cyan7425_1173 | -
rxn09460: Myristicoyl-CoA desaturase (n-C14:0CoA -> n-C14:1CoA) | O2 + H+ + NADPH + Myristoyl-CoA -> 2 H2O + NADP + Tetradecenoyl-CoA | cytosol | 1.14.19.1 | Cyan7425_2875 or Cyan7425_2875 or Cyan7425_4595 or Cyan7425_4595 | -
rxn05252: FACOAL170(ISO) | H+ + ATP + CoA + fa11 -> PPi + AMP + fa11coa | cytosol | 6.2.1.3 | Cyan7425_1330 or Cyan7425_2876 or Cyan7425_4979 or Cyan7425_0001 or Cyan7425_3066 | -
rxn05251: FACOAL170(anteiso) | H+ + ATP + CoA + fa12 -> PPi + AMP + fa12coa | cytosol | 6.2.1.3 | Cyan7425_1330 or Cyan7425_2876 or Cyan7425_4979 or Cyan7425_0001 or Cyan7425_3066 | -
rxn05250: FACOAL160(ISO) | H+ + ATP + CoA + fa6 -> PPi + AMP + fa6coa | cytosol | 6.2.1.3 | Cyan7425_1330 or Cyan7425_2876 or Cyan7425_4979 or Cyan7425_0001 or Cyan7425_3066 | -
rxn05249: FACOAL150(ISO) | H+ + ATP + CoA + fa3 -> PPi + AMP + fa3coa | cytosol | 6.2.1.3 | Cyan7425_1330 or Cyan7425_2876 or Cyan7425_4979 or Cyan7425_0001 or Cyan7425_3066 | -
rxn05248: FACOAL150(anteiso) | H+ + ATP + CoA + fa4 -> PPi + AMP + fa4coa | cytosol | 6.2.1.3 | Cyan7425_1330 or Cyan7425_2876 or Cyan7425_4979 or Cyan7425_0001 or Cyan7425_3066 | -
rxn05247: FACOAL140(ISO) | H+ + ATP + CoA + fa1 -> PPi + AMP + fa1coa | cytosol | 6.2.1.3 | Cyan7425_1330 or Cyan7425_2876 or Cyan7425_4979 or Cyan7425_0001 or Cyan7425_3066 | -
rxn09445: fatty-acid--CoA ligase (n-C26:0), peroxisomal | H+ + ATP + CoA + hexacosanoate -> PPi + AMP + Hexacosanoyl-CoA | cytosol | 6.2.1.3 | Cyan7425_1330 or Cyan7425_2876 or Cyan7425_4979 or Cyan7425_0001 or Cyan7425_3066 | -
rxn09446: fatty-acid--CoA ligase (n-C24:0), peroxisomal | H+ + ATP + CoA + tetracosanoate -> PPi + AMP + Lignoceroyl-CoA | cytosol | 6.2.1.3 | Cyan7425_1330 or Cyan7425_2876 or Cyan7425_4979 or Cyan7425_0001 or Cyan7425_3066 | -
rxn09447: fatty-acid--CoA ligase (octadecynoate) | H+ + ATP + CoA + octadecynoate -> PPi + AMP + Octadecynoyl-CoA | cytosol | 6.2.1.3 | Cyan7425_1330 or Cyan7425_2876 or Cyan7425_4979 or Cyan7425_0001 or Cyan7425_3066 | -
rxn10019: fatty-acid--CoA ligase (Iso-C16:1) | ATP + CoA + Fatty acid (Iso-C16:1) <-> PPi + AMP + Iso-C16:1 CoA | cytosol | 6.2.1.3 | Cyan7425_1330 or Cyan7425_2876 or Cyan7425_4979 or Cyan7425_0001 or Cyan7425_3066 | -
rxn10020: fatty-acid--CoA ligase (anteiso-C17:1) | ATP + CoA + Fatty acid (Anteiso-C17:1) <-> PPi + AMP + Anteiso-C17:1 CoA | cytosol | 6.2.1.3 | Cyan7425_1330 or Cyan7425_2876 or Cyan7425_4979 or Cyan7425_0001 or Cyan7425_3066 | -
rxn10021: fatty-acid--CoA ligase (Iso-C17:1) | ATP + CoA + Fatty acid (Iso-C17:1) <-> PPi + AMP + Iso-C17:1 CoA | cytosol | 6.2.1.3 | Cyan7425_1330 or Cyan7425_2876 or Cyan7425_4979 or Cyan7425_0001 or Cyan7425_3066 | -
rxn10404: fatty-acid--CoA ligase (Iso-C14:0) | H+ + ATP + CoA + fa1 -> PPi + AMP + Iso-C14:0 CoA | cytosol | 6.2.1.3 | Cyan7425_1330 or Cyan7425_2876 or Cyan7425_4979 or Cyan7425_0001 or Cyan7425_3066 | -
rxn10405: fatty-acid--CoA ligase (anteiso-C15:0) | H+ + ATP + CoA + fa4 -> PPi + AMP + Anteiso-C15:0 CoA | cytosol | 6.2.1.3 | Cyan7425_1330 or Cyan7425_2876 or Cyan7425_4979 or Cyan7425_0001 or Cyan7425_3066 | -
rxn10406: fatty-acid--CoA ligase (Iso-C15:0) | H+ + ATP + CoA + fa3 -> PPi + AMP + Iso-C15:0 CoA | cytosol | 6.2.1.3 | Cyan7425_1330 or Cyan7425_2876 or Cyan7425_4979 or Cyan7425_0001 or Cyan7425_3066 | -
rxn10407: fatty-acid--CoA ligase (Iso-C16:0) | H+ + ATP + CoA + fa6 -> PPi + AMP + Iso-C16:0 CoA | cytosol | 6.2.1.3 | Cyan7425_1330 or Cyan7425_2876 or Cyan7425_4979 or Cyan7425_0001 or Cyan7425_3066 | -
rxn10408: fatty-acid--CoA ligase (anteiso-C17:0) | H+ + ATP + CoA + fa12 -> PPi + AMP + Anteiso-C17:0 CoA | cytosol | 6.2.1.3 | Cyan7425_1330 or Cyan7425_2876 or Cyan7425_4979 or Cyan7425_0001 or Cyan7425_3066 | -
rxn10409: fatty-acid--CoA ligase (Iso-C17:0) | H+ + ATP + CoA + fa11 -> PPi + AMP + Iso-C17:0 CoA | cytosol | 6.2.1.3 | Cyan7425_1330 or Cyan7425_2876 or Cyan7425_4979 or Cyan7425_0001 or Cyan7425_3066 | -
rxn01829: L-Arabinono-1,5-lactone lactonohydrolase | H2O + L-Arabinono-1,5-lactone -> H+ + L-Arabinonate | cytosol | 3.1.1.17 | Cyan7425_1813 | -
rxn08926: murein L,D-carboxypeptidase (murein5px4p) (periplasm) | H2O + two disacharide linked murein units, pentapeptide crosslinked tetrapeptide (A2pm->D-ala) (middle of chain) <-> Ala-Ala + two disacharide linked murein units, tripeptide crosslinked tetrapeptide (A2pm->D-ala) (middle of chain) | cytosol | 3.4.17.13 | Cyan7425_1985 or Cyan7425_2396 | -
rxn08930: murein L,D-carboxypeptidase (murein5px3p) (periplasm) | H2O + two disacharide linked murein units, pentapeptide corsslinked tripeptide (A2pm->A2pm) (middle of chain) <-> Ala-Ala + two disacharide linked murein units, tripeptide crosslinked tripeptide (A2pm->A2pm) (middle of chain) | cytosol | 3.4.17.13 | Cyan7425_1985 or Cyan7425_2396 | -
rxn03462: Gal-beta1->3GalNAc-beta1->4Gal-beta1->4Glc-beta1->1'Cer | H2O + GA1 -> GA2 + Galactose | cytosol | 3.2.1.23 | Cyan7425_2021 | -
rxn02495: beta-D-Galactosyl-1,4-beta-D-glucosylceramide | H2O + GA2 -> N-Acetyl-D-chondrosamine + LacCer | cytosol | 3.2.1.52 | Cyan7425_0839 | -
rxn02581: Galactosylglycerol galactohydrolase | H2O + Galactosylglycerol -> Glycerol + Galactose | cytosol | 3.2.1.23 | Cyan7425_2021 | -
rxn01228: Lactose 6-phosphate galactohydrolase | H2O + Lactose-6-phosphate -> H+ + Phosphate + LACT | cytosol | 3.2.1.23 | Cyan7425_2021 | -
rxn00816: Lactose galactohydrolase | H2O + LACT -> D-Glucose + Galactose | cytosol | 3.2.1.23 | Cyan7425_2021 | -
rxn06751: D-Galactosyl-N-acetyl-D-galactosaminyl-(N-acetylneuraminyl)-D- | H2O + GM1 -> GM2 + Galactose | cytosol | 3.2.1.23 | Cyan7425_2021 | -
rxn07056 | H2O + Amide -> NH3 + Carboxylic acid | cytosol | 3.5.1.19 | Cyan7425_2210 | -
rxn00925: Phenol sulfate sulfohydrolase | H2O + Arylsulfate -> H+ + Sulfate + Phenol | cytosol | 3.1.6.1 | Cyan7425_2475 | -
rxn09240: Sulfate adenyltransferase | H2O + ATP + GTP + Sulfate -> PPi + Phosphate + GDP + APS | cytosol | 2.7.7.4 | Cyan7425_0254 and Cyan7425_2080 | -
rxn06823: Cyanoglycoside glucohydrolase | H2O + Cyanoglycoside -> D-Glucose + Cyanohydrin | cytosol | 3.2.1.21 | Cyan7425_3061 | -
rxn06285 | S-Adenosyl-L-methionine + DNA adenine -> H+ + S-Adenosyl-homocysteine + DNA 6-methylaminopurine | cytosol | 2.1.1.72 | (Cyan7425_3148) and (Cyan7425_3837) | -
rxn06540: Glutathione:poly(4-glutamyl-cysteinyl)glycine | GSH + [Glu(-Cys)]n-Gly <-> Glycine + [Glu(-Cys)]n+1-Gly | cytosol | 2.3.2.15 | Cyan7425_3773 | -
rxn09499: glycine-cleavage complex (lipoamide), mitochondrial | H+ + Glycine + Lipoamide <-> CO2 + S-aminomethyldihydrolipoamide | cytosol | 1.4.4.2 | Cyan7425_2217 | -
rxn09498: glycine-cleavage system (lipoamide) irreversible, mitochondrial | Tetrahydrofolate + S-aminomethyldihydrolipoamide -> NH3 + 5-10-Methylenetetrahydrofolate + Dihydrolipoamide | cytosol | 2.1.2.10 | Cyan7425_2036 and Cyan7425_2217 and Cyan7425_5041 and (Cyan7425_2547 or Cyan7425_2037) | -
rxn00909: 5-Methyltetrahyfrofolate:(acceptor) oxidoreductase | FADH2 + 5-10-Methylenetetrahydrofolate <-> FAD + 5-Methyltetrahydrofolate | cytosol | 1.5.1.20 | Cyan7425_1687 | -
rxn01241: Dihydrolipoamide:NAD+ oxidoreductase | NAD + Dihydrolipoamide <-> NADH + H+ + Lipoamide | cytosol | 1.8.1.4 | Cyan7425_5041 | -
rxn01241b: Dihydrolipoamide:FAD+ oxidoreductase | FAD + Dihydrolipoamide <-> H+ + FADH2 + Lipoamide | cytosol | 1.8.1.4 | Cyan7425_5041 | -
rxn02334: 3',5'-Cyclic-nucleotide 5'-nucleotidohydrolase | H2O + 3',5'-Cyclic nucleotide -> Nucleoside 5'-phosphate | cytosol | 3.1.4.17 | Cyan7425_3861 | -
rxn09559: 3',5'-cyclic-nucleotide phosphodiesterase | H2O + 3',5'-Cyclic CMP -> CMP | cytosol | 3.1.4.17 | Cyan7425_3861 | -
rxn09560: 3',5'-cyclic-nucleotide phosphodiesterase | H2O + 3',5'-Cyclic IMP -> IMP | cytosol | 3.1.4.17 | Cyan7425_3861 | -
rxn09561: 3',5'-cyclic-nucleotide phosphodiesterase | H2O + 3',5'-Cyclic dAMP -> dAMP | cytosol | 3.1.4.17 | Cyan7425_3861 | -
rxn14298: 2-dehydro-D-gluconate:NADP+ 2-oxidoreductase | NADP + 2-Keto-D-gluconic acid <-> H+ + NADPH + 2,5-diketo-D-gluconate | cytosol | 1.1.1.274 | Cyan7425_3927 | -
rxn12767: (3R)-3-Hydroxyacyl-CoA:NADP+ oxidoreductase | H+ + NADPH + 3-Oxodecanoyl-CoA <-> NADP + (R)-Hydroxydecanoyl-CoA | cytosol | 1.1.1.36 | Cyan7425_4055 | -
rxn12768: (R)-Hydroxyacyl-CoA:NADP oxidoreductase | H+ + NADPH + 3-Oxododecanoyl-CoA <-> NADP + (R)-3-Hydroxydodecanoyl-CoA | cytosol | 1.1.1.36 | Cyan7425_4055 | -
rxn12769: (3R)-3-Hydroxyacyl-CoA:NADP+ oxidoreductase | H+ + NADPH + 3-Oxotetradecanoyl-CoA <-> NADP + (R)-3-hydroxytetradecanoyl-coa | cytosol | 1.1.1.36 | Cyan7425_4055 | -
rxn12770: (3R)-3-Hydroxyacyl-CoA:NADP+ oxidoreductase | H+ + NADPH + 3-Oxohexanoyl-CoA <-> NADP + (R)-Hydroxyhexanoyl-CoA | cytosol | 1.1.1.36 | Cyan7425_4055 | -
rxn12771: (3R)-3-Hydroxyacyl-CoA:NADP+ oxidoreductase | H+ + NADPH + 3-Oxooctanoyl-CoA <-> NADP + (R)-Hydroxyoctanoyl-CoA | cytosol | 1.1.1.36 | Cyan7425_4055 | -
rxn02113: 2-Acetolactate carboxy-lyase | H+ + ALCTT -> CO2 + ACTN | cytosol | 4.1.1.5 | Cyan7425_4157 | -
rxn03991: nitric oxide, NADPH2:oxygen oxidoreductase | 2 O2 + NADPH + 2 NO -> H+ + NADP + 2 Nitrate | cytosol | 1.14.12.17 | Cyan7425_4441 | -
rxn03990: nitric oxide, NAD(P)H2:oxygen oxidoreductase | 2 O2 + NADH + 2 NO -> NAD + H+ + 2 Nitrate | cytosol | 1.14.12.17 | Cyan7425_4441 | -
rxn06647: DNA-6-O-methylguanine:protein-L-cysteine S-methyltransferase | Protein L-cysteine + DNA containing 6-O-methylguanine -> Protein S-methyl-L-cysteine + DNA containing guanine | cytosol | 2.1.1.63 | Cyan7425_4855 | -
rxn04094: N-ethylglycine:oxygen oxidoreductase (deaminating) | H2O + O2 + N-Ethylglycine -> H2O2 + Glyoxalate + Ethylamine | cytosol | 1.4.3.19 | Cyan7425_5036 | -
rxn04093: sarcosine:oxygen oxidoreductase (deaminating) | H2O + O2 + Sarcosine -> H2O2 + Glyoxalate + Methanamine | cytosol | 1.4.3.19 | Cyan7425_5036 | -
rxn05063: carbamate hydro-lyase | H2O + Cyanate -> Carbamate | cytosol | 4.2.1.104 | Cyan7425_0296 | -
rxn06485: tRNA-guanine:queuine tRNA-ribosyltransferase | tRNA guanine + Base Q <-> H+ + Guanine + tRNA queuine | cytosol | 2.4.2.29 | Cyan7425_0919 | -
rxn08180: Biotin synthase | Dethiobiotin + S-Adenosyl-L-methionine + S -> H+ + BIOT + L-Methionine + 5'-Deoxyadenosine | cytosol | 2.8.1.6 | Cyan7425_1531 | -
rxn11573 | Lycopene -> beta-Carotene | cytosol | - | - | -